Curated chemical-gene interactions, Comparative Toxicogenomics Database
Organism: Lepomis macrochirus

The compound results in increased activity of protein:
- CYP1A1 (PMID 9535735)

Compound: beta-Naphthoflavone (MeSH D019324)
